methylene bis(4-cyclohexylisocyanate)
Mus musculus, Comparative Toxicogenomics Database, MeSH C013606

Methylene bis(4-cyclohexylisocyanate) results in increased expression of mRNA:
- Il10, Il13, Il4 (PMID 16940033)
